L-methionine biosynthesis via salvage pathway in Aliivibrio fischeri (strain MJ11) (Vibrio fischeri)

Class: Amino-acid biosynthesis

Sub-pathway: S-methyl-5-thio-alpha-D-ribose 1-phosphate from S-methyl-5'-thioadenosine (hydrolase route)
Step 1 of 2: 5'-methylthioadenosine/S-adenosylhomocysteine nucleosidase, gene mtnN (VFMJ11_2236), UniProt B5FAL1, EC 3.2.2.9
  S-adenosyl-L-homocysteine + H2O = S-(5-deoxy-D-ribos-5-yl)-L-homocysteine + adenine [RHEA:17805]
  S-methyl-5'-thioadenosine + H2O = 5-(methylsulfanyl)-D-ribose + adenine [RHEA:13617]
  5'-deoxyadenosine + H2O => 5-deoxy-D-ribose + adenine [RHEA:29859]
  Evidence for the pathway: by sequence model
